Ozone (part 20 of 32)
Mus musculus, Comparative Toxicogenomics Database, MeSH D010126

- [Soot co-treated with Ozone] results in increased expression of NFE2L2 mRNA (PMID 36303316)
- Vitamin E inhibits the reaction [Ozone results in decreased expression of NFE2L2 protein] (PMID 30090343)
- [Air Pollutants results in increased abundance of Ozone] which results in decreased expression of NFE2L3 mRNA (PMID 27106289)
- [Air Pollutants results in increased abundance of Ozone] which results in decreased expression of NFIA mRNA (PMID 27106289)
- [Air Pollutants results in increased abundance of [Ozone co-treated with Soot]] which results in increased expression of NFIL3 mRNA (PMID 34911549)
- [Air Pollutants results in increased abundance of Ozone] which results in increased expression of NFIL3 mRNA (PMID 34911549)
- 2-(4-morpholinyl)-8-phenyl-4H-1-benzopyran-4-one inhibits the reaction [Ozone results in increased activity of [NFKB1 protein binds to RELA protein]] (PMID 18207479)
- NFKB1 gene mutant form inhibits the reaction [Ozone results in increased expression of NOS2 protein] (PMID 15064226)
- NFKB1 gene mutant form inhibits the reaction [Ozone results in increased expression of PTGS2 protein] (PMID 15064226)
- NFKB1 gene mutant form inhibits the reaction [Ozone results in increased expression of TNF protein] (PMID 15064226)
- NFKB1 protein promotes the reaction [[Ozone results in increased expression of NOS2 protein] which results in increased chemical synthesis of Nitric Oxide] (PMID 12162464)
- Ozone results in increased activity of [NFKB1 protein binds to RELA protein] (PMID 18207479)
- TNF protein affects the reaction [Ozone results in increased activity of [NFKB1 protein binds to RELA protein]] (PMID 18207479)
- Wortmannin inhibits the reaction [Ozone results in increased activity of [NFKB1 protein binds to RELA protein]] (PMID 18207479)
- [Air Pollutants results in increased abundance of [Ozone co-treated with Soot]] which results in decreased expression of NFKBIA mRNA (PMID 34911549)
- [Air Pollutants results in increased abundance of Ozone] which results in decreased expression of NFKBIA mRNA (PMID 34911549)
- NGF protein promotes the reaction [Ozone results in increased expression of TNF protein] (PMID 11463606)
- [Air Pollutants results in increased abundance of [Ozone co-treated with Soot]] which results in decreased expression of NHERF2 mRNA (PMID 34911549)
- [Air Pollutants results in increased abundance of [Ozone co-treated with Soot]] which results in decreased expression of NHLRC1 mRNA (PMID 34911549)
- [Air Pollutants results in increased abundance of [Ozone co-treated with Soot]] which results in decreased expression of NHLRC2 mRNA (PMID 34911549)
- [Air Pollutants results in increased abundance of [Ozone co-treated with Soot]] which results in increased expression of NHP2 mRNA (PMID 34911549)
- [Air Pollutants results in increased abundance of Ozone] which results in increased expression of NHP2 mRNA (PMID 34911549)
- [Air Pollutants results in increased abundance of [Ozone co-treated with Soot]] which results in increased expression of NICN1 mRNA (PMID 34911549)
- [Air Pollutants results in increased abundance of [Ozone co-treated with Soot]] which results in increased expression of NIF3L1 mRNA (PMID 34911549)
- [Air Pollutants results in increased abundance of Ozone] which results in decreased expression of NIN mRNA (PMID 27106289)
- [Air Pollutants results in increased abundance of Ozone] which results in decreased expression of NINL mRNA (PMID 27106289)
- [Air Pollutants results in increased abundance of [Ozone co-treated with Soot]] which results in decreased expression of NIPAL1 mRNA (PMID 34911549)
- [Air Pollutants results in increased abundance of [Ozone co-treated with Soot]] which results in decreased expression of NIPAL3 mRNA (PMID 34911549)
- [Air Pollutants results in increased abundance of [Ozone co-treated with Soot]] which results in decreased expression of NKAIN4 mRNA (PMID 34911549)
- [Air Pollutants results in increased abundance of Ozone] which results in decreased expression of NKAIN4 mRNA (PMID 34911549)
- [Air Pollutants results in increased abundance of [Ozone co-treated with Soot]] which results in decreased expression of NKD1 mRNA (PMID 34911549)
- [Air Pollutants results in increased abundance of [Ozone co-treated with Soot]] which results in decreased expression of NKD2 mRNA (PMID 34911549)
- [Air Pollutants results in increased abundance of Ozone] which results in decreased expression of NKD2 mRNA (PMID 34911549)
- [Air Pollutants results in increased abundance of [Ozone co-treated with Soot]] which results in decreased expression of NKG7 mRNA (PMID 34911549)
- [Air Pollutants results in increased abundance of Ozone] which results in decreased expression of NKG7 mRNA (PMID 34911549)
- [Air Pollutants results in increased abundance of [Ozone co-treated with Soot]] which results in decreased expression of NLRC4 mRNA (PMID 34911549)
- [Air Pollutants results in increased abundance of [Ozone co-treated with Soot]] which results in decreased expression of NLRC5 mRNA (PMID 34911549)
- [Air Pollutants results in increased abundance of Ozone] which results in decreased expression of NLRC5 mRNA (PMID 34911549)
- [Air Pollutants results in increased abundance of Ozone] which results in increased expression of NLRP3 protein (PMID 26731380)
- Glyburide inhibits the reaction [Ozone results in increased expression of NLRP3 protein] (PMID 32167222)
- [Air Pollutants results in increased abundance of Ozone] which results in increased expression of NLRP4B mRNA (PMID 27106289)
- [Air Pollutants results in increased abundance of [Ozone co-treated with Soot]] which results in decreased expression of NLRP5-PS mRNA (PMID 34911549)
- [Air Pollutants results in increased abundance of Ozone] which results in increased expression of NLRP6 mRNA (PMID 27106289)
- [Air Pollutants results in increased abundance of [Ozone co-treated with Soot]] which results in increased expression of NME1 mRNA (PMID 34911549)
- [Air Pollutants results in increased abundance of [Ozone co-treated with Soot]] which results in increased expression of NME2 mRNA (PMID 34911549)
- [Air Pollutants results in increased abundance of [Ozone co-treated with Soot]] which results in increased expression of NME5 mRNA (PMID 34911549)
- [Air Pollutants results in increased abundance of [Ozone co-treated with Soot]] which results in increased expression of NME7 mRNA (PMID 34911549)
- [Air Pollutants results in increased abundance of [Ozone co-treated with Soot]] which results in decreased expression of NMNAT2 mRNA (PMID 34911549)
- [Air Pollutants results in increased abundance of [Ozone co-treated with Soot]] which results in increased expression of NMRAL1 mRNA (PMID 34911549)
- [Air Pollutants results in increased abundance of Ozone] which results in increased expression of NMRAL1 mRNA (PMID 34911549)
- [Air Pollutants results in increased abundance of [Ozone co-treated with Soot]] which results in increased expression of NNAT mRNA (PMID 34911549)
- [Air Pollutants results in increased abundance of Ozone] which results in increased expression of NNAT mRNA (PMID 34911549)
- [Air Pollutants results in increased abundance of [Ozone co-treated with Soot]] which results in increased expression of NOC4L mRNA (PMID 34911549)
- [Air Pollutants results in increased abundance of [Ozone co-treated with Soot]] which results in decreased expression of NOD1 mRNA (PMID 34911549)
- [Air Pollutants results in increased abundance of [Ozone co-treated with Soot]] which results in decreased expression of NOD2 mRNA (PMID 34911549)
- [Air Pollutants results in increased abundance of Ozone] which results in decreased expression of NOD2 mRNA (PMID 34911549)
- [Air Pollutants results in increased abundance of Ozone] which results in increased expression of NOL8 mRNA (PMID 27106289)
- [Air Pollutants results in increased abundance of Ozone] which results in increased expression of NOL9 mRNA (PMID 27106289)
- [Air Pollutants results in increased abundance of [Ozone co-treated with Soot]] which results in increased expression of NOP56 mRNA (PMID 34911549)
- [Air Pollutants results in increased abundance of [Ozone co-treated with Soot]] which results in increased expression of NOP58 mRNA (PMID 34911549)
- [NOTCH3 gene mutant form affects the susceptibility to Ozone] which results in increased expression of NOP58 mRNA (PMID 25658374)
- [Air Pollutants results in increased abundance of [Ozone co-treated with Soot]] which results in decreased expression of NOS2 mRNA (PMID 34911549)
- [Air Pollutants results in increased abundance of Ozone] which results in decreased expression of NOS2 mRNA (PMID 34911549)
- NOS2 protein results in increased susceptibility to Ozone (PMID 11159012)
- NR1H4 gene mutant form promotes the reaction [Ozone results in increased expression of NOS2 protein] (PMID 32984886)
- [Ozone co-treated with Lipopolysaccharides] results in increased expression of NOS2 mRNA (PMID 38749002)
- [Ozone results in increased expression of NOS2 protein] which results in increased abundance of Dinoprostone (PMID 11919077)
- [Ozone results in increased expression of NOS2 protein] which results in increased abundance of Superoxides (PMID 11919077)
- [Ozone results in increased expression of NOS2 protein] which results in increased chemical synthesis of Nitric Oxide (PMID 11919077, 12162464)
- [Ozone results in increased expression of NOS2 protein] which results in increased chemical synthesis of Peroxynitrous Acid (PMID 11919077)
- SOD1 protein inhibits the reaction [Ozone results in increased expression of NOS2 protein] (PMID 12855403)
- TLR4 protein affects the reaction [Ozone results in increased expression of NOS2 mRNA] (PMID 11159012)
- [Air Pollutants results in increased abundance of [Ozone co-treated with Soot]] which results in decreased expression of NOSTRIN mRNA (PMID 34911549)
- [Air Pollutants results in increased abundance of [Ozone co-treated with Soot]] which results in decreased expression of NOTCH1 mRNA (PMID 34911549)
- [Air Pollutants results in increased abundance of [Ozone co-treated with Soot]] which results in decreased expression of NOTCH3 mRNA (PMID 34911549)
- [NOTCH3 gene mutant form affects the susceptibility to Ozone] which affects the expression of NUF2 mRNA (PMID 25658374)
- [NOTCH3 gene mutant form affects the susceptibility to Ozone] which affects the expression of PLK1 mRNA (PMID 25658374)
- [NOTCH3 gene mutant form affects the susceptibility to Ozone] which affects the expression of POLE mRNA (PMID 25658374)
- [NOTCH3 gene mutant form affects the susceptibility to Ozone] which affects the expression of PRC1 mRNA (PMID 25658374)
- [NOTCH3 gene mutant form affects the susceptibility to Ozone] which affects the expression of PRSS22 mRNA (PMID 25658374)
- [NOTCH3 gene mutant form affects the susceptibility to Ozone] which affects the expression of RACGAP1 mRNA (PMID 25658374)
- [NOTCH3 gene mutant form affects the susceptibility to Ozone] which affects the expression of RETNLB mRNA (PMID 25658374)
- [NOTCH3 gene mutant form affects the susceptibility to Ozone] which affects the expression of SAA1 mRNA (PMID 25658374)
- [NOTCH3 gene mutant form affects the susceptibility to Ozone] which affects the expression of SAA3 mRNA (PMID 25658374)
- [NOTCH3 gene mutant form affects the susceptibility to Ozone] which affects the expression of SDF2L1 mRNA (PMID 25658374)
- [NOTCH3 gene mutant form affects the susceptibility to Ozone] which affects the expression of SELE mRNA (PMID 25658374)
- [NOTCH3 gene mutant form affects the susceptibility to Ozone] which affects the expression of SERPINA3N mRNA (PMID 25658374)
- [NOTCH3 gene mutant form affects the susceptibility to Ozone] which affects the expression of SGO1 mRNA (PMID 25658374)
- [NOTCH3 gene mutant form affects the susceptibility to Ozone] which affects the expression of SGO2 mRNA (PMID 25658374)
- [NOTCH3 gene mutant form affects the susceptibility to Ozone] which affects the expression of SHCBP1 mRNA (PMID 25658374)
- [NOTCH3 gene mutant form affects the susceptibility to Ozone] which affects the expression of SOCS3 mRNA (PMID 25658374)
- [NOTCH3 gene mutant form affects the susceptibility to Ozone] which affects the expression of SPRR1A mRNA (PMID 25658374)
- [NOTCH3 gene mutant form affects the susceptibility to Ozone] which affects the expression of SPRR2A mRNA (PMID 25658374)
- [NOTCH3 gene mutant form affects the susceptibility to Ozone] which affects the expression of STIL mRNA (PMID 25658374)
- [NOTCH3 gene mutant form affects the susceptibility to Ozone] which affects the expression of TCF19 mRNA (PMID 25658374)
- [NOTCH3 gene mutant form affects the susceptibility to Ozone] which affects the expression of TFPI2 mRNA (PMID 25658374)
- [NOTCH3 gene mutant form affects the susceptibility to Ozone] which affects the expression of THBS1 mRNA (PMID 25658374)
- [NOTCH3 gene mutant form affects the susceptibility to Ozone] which affects the expression of TNC mRNA (PMID 25658374)
- [NOTCH3 gene mutant form affects the susceptibility to Ozone] which affects the expression of TNFRSF12A mRNA (PMID 25658374)
- [NOTCH3 gene mutant form affects the susceptibility to Ozone] which affects the expression of TRIM12A mRNA (PMID 25658374)
- [NOTCH3 gene mutant form affects the susceptibility to Ozone] which affects the expression of TRIM30D mRNA (PMID 25658374)
- [NOTCH3 gene mutant form affects the susceptibility to Ozone] which affects the expression of TRIM34 mRNA (PMID 25658374)
- [NOTCH3 gene mutant form affects the susceptibility to Ozone] which affects the expression of TTK mRNA (PMID 25658374)
- [NOTCH3 gene mutant form affects the susceptibility to Ozone] which results in increased expression of OIP5 mRNA (PMID 25658374)
- [NOTCH3 gene mutant form affects the susceptibility to Ozone] which results in increased expression of PBK mRNA (PMID 25658374)
- [NOTCH3 gene mutant form affects the susceptibility to Ozone] which results in increased expression of PPP1R14D mRNA (PMID 25658374)
- [NOTCH3 gene mutant form affects the susceptibility to Ozone] which results in increased expression of RAD51AP1 mRNA (PMID 25658374)
- [NOTCH3 gene mutant form affects the susceptibility to Ozone] which results in increased expression of RAD51 mRNA (PMID 25658374)
- [NOTCH3 gene mutant form affects the susceptibility to Ozone] which results in increased expression of RETNLA mRNA (PMID 25658374)
- [NOTCH3 gene mutant form affects the susceptibility to Ozone] which results in increased expression of RGS16 mRNA (PMID 25658374)
- [NOTCH3 gene mutant form affects the susceptibility to Ozone] which results in increased expression of RRM2 mRNA (PMID 25658374)
- [NOTCH3 gene mutant form affects the susceptibility to Ozone] which results in increased expression of S100A14 mRNA (PMID 25658374)
- [NOTCH3 gene mutant form affects the susceptibility to Ozone] which results in increased expression of SERPINA3M mRNA (PMID 25658374)
- [NOTCH3 gene mutant form affects the susceptibility to Ozone] which results in increased expression of SFN mRNA (PMID 25658374)
- [NOTCH3 gene mutant form affects the susceptibility to Ozone] which results in increased expression of SLC26A4 mRNA (PMID 25658374)
- [NOTCH3 gene mutant form affects the susceptibility to Ozone] which results in increased expression of SLC5A1 mRNA (PMID 25658374)
- [NOTCH3 gene mutant form affects the susceptibility to Ozone] which results in increased expression of SLCO1A5 mRNA (PMID 25658374)
- [NOTCH3 gene mutant form affects the susceptibility to Ozone] which results in increased expression of SPAG5 mRNA (PMID 25658374)
- [NOTCH3 gene mutant form affects the susceptibility to Ozone] which results in increased expression of SPC24 mRNA (PMID 25658374)
- [NOTCH3 gene mutant form affects the susceptibility to Ozone] which results in increased expression of SPC25 mRNA (PMID 25658374)
- [NOTCH3 gene mutant form affects the susceptibility to Ozone] which results in increased expression of SPDL1 mRNA (PMID 25658374)
- [NOTCH3 gene mutant form affects the susceptibility to Ozone] which results in increased expression of STING1 mRNA (PMID 25658374)
- [NOTCH3 gene mutant form affects the susceptibility to Ozone] which results in increased expression of TGM1 mRNA (PMID 25658374)
- [NOTCH3 gene mutant form affects the susceptibility to Ozone] which results in increased expression of THBS1 mRNA (PMID 25658374)
- [NOTCH3 gene mutant form affects the susceptibility to Ozone] which results in increased expression of TIMP1 mRNA (PMID 25658374)
- [NOTCH3 gene mutant form affects the susceptibility to Ozone] which results in increased expression of TLR2 mRNA (PMID 25658374)
- [NOTCH3 gene mutant form affects the susceptibility to Ozone] which results in increased expression of TNF mRNA (PMID 25658374)
- [NOTCH3 gene mutant form affects the susceptibility to Ozone] which results in increased expression of TNFSF9 mRNA (PMID 25658374)
- [NOTCH3 gene mutant form affects the susceptibility to Ozone] which results in increased expression of TOP2A mRNA (PMID 25658374)
- [NOTCH3 gene mutant form affects the susceptibility to Ozone] which results in increased expression of TRIP13 mRNA (PMID 25658374)
- [NOTCH3 gene mutant form affects the susceptibility to Ozone] which results in increased expression of TSHB mRNA (PMID 25658374)
- [NOTCH3 gene mutant form affects the susceptibility to Ozone] which results in increased expression of TYMS mRNA (PMID 25658374)
- [NOTCH3 gene mutant form affects the susceptibility to Ozone] which results in increased expression of UHRF1 mRNA (PMID 25658374)
- NOTCH3 protein results in decreased susceptibility to Ozone (PMID 25658374)
- [Air Pollutants results in increased abundance of [Ozone co-treated with Soot]] which results in decreased expression of NOTCH4 mRNA (PMID 34911549)
- [Air Pollutants results in increased abundance of Ozone] which results in decreased expression of NOTCH4 mRNA (PMID 34911549)
- [NOTCH4 gene mutant form affects the susceptibility to Ozone] which affects the expression of SERPINA3M mRNA (PMID 25658374)
- [NOTCH4 gene mutant form affects the susceptibility to Ozone] which affects the expression of SLC26A4 mRNA (PMID 25658374)
- [NOTCH4 gene mutant form affects the susceptibility to Ozone] which affects the expression of SOCS3 mRNA (PMID 25658374)
- [NOTCH4 gene mutant form affects the susceptibility to Ozone] which affects the expression of SPC25 mRNA (PMID 25658374)
- [NOTCH4 gene mutant form affects the susceptibility to Ozone] which affects the expression of TEF mRNA (PMID 25658374)
- [NOTCH4 gene mutant form affects the susceptibility to Ozone] which affects the expression of TFPI2 mRNA (PMID 25658374)
- [NOTCH4 gene mutant form affects the susceptibility to Ozone] which affects the expression of THBS3 mRNA (PMID 25658374)
- [NOTCH4 gene mutant form affects the susceptibility to Ozone] which affects the expression of TRIP13 mRNA (PMID 25658374)
- [NOTCH4 gene mutant form affects the susceptibility to Ozone] which results in increased expression of RELA mRNA (PMID 25658374)
- [NOTCH4 gene mutant form affects the susceptibility to Ozone] which results in increased expression of TNF mRNA (PMID 25658374)
- NOTCH4 protein results in decreased susceptibility to Ozone (PMID 25658374)
- [Air Pollutants results in increased abundance of [Ozone co-treated with Soot]] which results in decreased expression of NOTUM mRNA (PMID 34911549)
- [Air Pollutants results in increased abundance of Ozone] which results in decreased expression of NOVA1 mRNA (PMID 34911549)
- [Air Pollutants results in increased abundance of [Ozone co-treated with Soot]] which results in decreased expression of NOVA2 mRNA (PMID 34911549)
- [Air Pollutants results in increased abundance of Ozone] which results in decreased expression of NOVA2 mRNA (PMID 34911549)
- [Air Pollutants results in increased abundance of [Ozone co-treated with Soot]] which results in decreased expression of NOX4 mRNA (PMID 34911549)
- [Air Pollutants results in increased abundance of [Ozone co-treated with Soot]] which results in increased expression of NOXA1 mRNA (PMID 34911549)
- [Air Pollutants results in increased abundance of [Ozone co-treated with Soot]] which results in increased expression of NOXO1 mRNA (PMID 34911549)
- [Air Pollutants results in increased abundance of Ozone] which results in increased expression of NPAT mRNA (PMID 34911549)
- [Air Pollutants results in increased abundance of [Ozone co-treated with Soot]] which results in decreased expression of NPC1 mRNA (PMID 34911549)
- [Air Pollutants results in increased abundance of [Ozone co-treated with Soot]] which results in increased expression of NPC2 mRNA (PMID 34911549)
- [Air Pollutants results in increased abundance of Ozone] which results in increased expression of NPC2 mRNA (PMID 34911549)
- [Air Pollutants results in increased abundance of [Ozone co-treated with Soot]] which results in decreased expression of NPEPL1 mRNA (PMID 34911549)
- [Air Pollutants results in increased abundance of Ozone] which results in decreased expression of NPFF mRNA (PMID 34911549)
- [Air Pollutants results in increased abundance of [Ozone co-treated with Soot]] which results in increased expression of NPHP1 mRNA (PMID 34911549)
- [Air Pollutants results in increased abundance of [Ozone co-treated with Soot]] which results in increased expression of NPHP4 mRNA (PMID 34911549)
- [Air Pollutants results in increased abundance of [Ozone co-treated with Soot]] which results in increased expression of NPM3 mRNA (PMID 34911549)
- [Air Pollutants results in increased abundance of [Ozone co-treated with Soot]] which results in decreased expression of NPNT mRNA (PMID 34911549)
- [Air Pollutants results in increased abundance of [Ozone co-treated with Soot]] which results in decreased expression of NPR1 mRNA (PMID 34911549)
- [Air Pollutants results in increased abundance of Ozone] which results in decreased expression of NPR1 mRNA (PMID 34911549)
- [Air Pollutants results in increased abundance of [Ozone co-treated with Soot]] which results in decreased expression of NPR2 mRNA (PMID 34911549)
- [Air Pollutants results in increased abundance of [Ozone co-treated with Soot]] which results in decreased expression of NPR3 mRNA (PMID 34911549)
- [Air Pollutants results in increased abundance of Ozone] which results in decreased expression of NPR3 mRNA (PMID 27106289, 34911549)
- [Air Pollutants results in increased abundance of [Ozone co-treated with Soot]] which results in decreased expression of NPTX1 mRNA (PMID 34911549)
- [Air Pollutants results in increased abundance of Ozone] which results in increased expression of NPTX2 mRNA (PMID 27106289)
- [Air Pollutants results in increased abundance of [Ozone co-treated with Soot]] which results in increased expression of NQO1 mRNA (PMID 34911549)
- [Air Pollutants results in increased abundance of Ozone] which results in increased expression of NQO1 mRNA (PMID 34911549)
- Melatonin inhibits the reaction [Ozone promotes the reaction [Ovalbumin results in decreased expression of NQO1 mRNA]] (PMID 34146326)
- NQO1 protein results in increased susceptibility to Ozone (PMID 19059883)
- Ozone promotes the reaction [Ovalbumin results in decreased expression of NQO1 mRNA] (PMID 34146326)
- Vitamin E inhibits the reaction [Ozone results in decreased expression of NQO1 protein] (PMID 30090343)
- [Air Pollutants results in increased abundance of Ozone] which results in increased expression of NQO2 mRNA (PMID 34911549)
- [Air Pollutants results in increased abundance of [Ozone co-treated with Soot]] which results in decreased expression of NR1D1 mRNA (PMID 34911549)
- [Air Pollutants results in increased abundance of Ozone] which results in decreased expression of NR1D1 mRNA (PMID 34911549)
- TTPA protein affects the reaction [Ozone results in decreased expression of NR1D1 mRNA] (PMID 19555225)
- [Air Pollutants results in increased abundance of Ozone] which results in decreased expression of NR1D2 mRNA (PMID 27106289)
- [Air Pollutants results in increased abundance of [Ozone co-treated with Soot]] which results in decreased expression of NR1H3 mRNA (PMID 34911549)
- NR1H3 gene mutant form promotes the reaction [Ozone results in increased chemical synthesis of atheronal-A] (PMID 27703007)
- NR1H4 gene mutant form promotes the reaction [Ozone results in increased abundance of Phospholipids] (PMID 32984886)
- NR1H4 gene mutant form results in increased susceptibility to Ozone (PMID 32984886)
- [Air Pollutants results in increased abundance of Ozone] which results in decreased expression of NR2F1 mRNA (PMID 34911549)
- [Ovalbumin co-treated with Ozone] results in increased expression of NR3C1 mRNA (PMID 34760922)
- Ozone promotes the reaction [Ovalbumin results in increased expression of and results in decreased phosphorylation of NR3C1 protein] (PMID 34760922)
- Progesterone inhibits the reaction [Ozone results in decreased expression of NR3C1 protein] (PMID 28279894)
- [Air Pollutants results in increased abundance of [Ozone co-treated with Soot]] which results in decreased expression of NR4A1 mRNA (PMID 34911549)
- pyrazolanthrone promotes the reaction [Ozone results in increased expression of NR4A1 mRNA] (PMID 17460151)
- [Air Pollutants results in increased abundance of [Ozone co-treated with Soot]] which results in decreased expression of NR4A3 mRNA (PMID 34911549)
- [Air Pollutants results in increased abundance of Ozone] which results in decreased expression of NRARP mRNA (PMID 34911549)
- [Air Pollutants results in increased abundance of Ozone] which results in increased expression of NRCAM mRNA (PMID 34911549)
- [Air Pollutants results in increased abundance of [Ozone co-treated with Soot]] which affects the expression of NREP mRNA (PMID 34911549)
- [Air Pollutants results in increased abundance of Ozone] which affects the expression of NREP mRNA (PMID 34911549)
- [Air Pollutants results in increased abundance of Ozone] which results in increased expression of NRG1 mRNA (PMID 27106289)
- [Air Pollutants results in increased abundance of [Ozone co-treated with Soot]] which results in decreased expression of NRG2 mRNA (PMID 34911549)
- [Air Pollutants results in increased abundance of Ozone] which results in decreased expression of NRGN mRNA (PMID 34911549)
- [Air Pollutants results in increased abundance of [Ozone co-treated with Soot]] which results in increased expression of NRIP3 mRNA (PMID 34911549)
- [Air Pollutants results in increased abundance of Ozone] which results in increased expression of NRIP3 mRNA (PMID 34911549)
- [Air Pollutants results in increased abundance of [Ozone co-treated with Soot]] which results in increased expression of NRM mRNA (PMID 34911549)
- [Air Pollutants results in increased abundance of Ozone] which results in increased expression of NRM mRNA (PMID 34911549)
- [Air Pollutants results in increased abundance of [Ozone co-treated with Soot]] which results in decreased expression of NRN1 mRNA (PMID 34911549)
- [Air Pollutants results in increased abundance of Ozone] which results in decreased expression of NRN1 mRNA (PMID 34911549)
- [Air Pollutants results in increased abundance of [Ozone co-treated with Soot]] which results in decreased expression of NRXN2 mRNA (PMID 34911549)
- [Air Pollutants results in increased abundance of Ozone] which results in decreased expression of NRXN2 mRNA (PMID 34911549)
- [Air Pollutants results in increased abundance of [Ozone co-treated with Soot]] which results in increased expression of NSD2 mRNA (PMID 34911549)
- [Air Pollutants results in increased abundance of Ozone] which results in increased expression of NSD2 mRNA (PMID 34911549)
- [Air Pollutants results in increased abundance of [Ozone co-treated with Soot]] which results in decreased expression of NSG1 mRNA (PMID 34911549)
- [Air Pollutants results in increased abundance of Ozone] which results in decreased expression of NSG1 mRNA (PMID 34911549)
- [Air Pollutants results in increased abundance of [Ozone co-treated with Soot]] which results in decreased expression of NSG2 mRNA (PMID 34911549)
- [Air Pollutants results in increased abundance of Ozone] which results in decreased expression of NSG2 mRNA (PMID 34911549)
- [Air Pollutants results in increased abundance of [Ozone co-treated with Soot]] which results in increased expression of NSL1 mRNA (PMID 34911549)
- [Air Pollutants results in increased abundance of Ozone] which results in increased expression of NSL1 mRNA (PMID 27106289)
- [Air Pollutants results in increased abundance of [Ozone co-treated with Soot]] which results in increased expression of NSMCE1 mRNA (PMID 34911549)
- [Air Pollutants results in increased abundance of [Ozone co-treated with Soot]] which results in increased expression of NSMCE2 mRNA (PMID 34911549)
- [Air Pollutants results in increased abundance of [Ozone co-treated with Soot]] which results in decreased expression of NSMF mRNA (PMID 34911549)
- [Air Pollutants results in increased abundance of [Ozone co-treated with Soot]] which results in decreased expression of NSUN5 mRNA (PMID 34911549)
- [Air Pollutants results in increased abundance of Ozone] which results in decreased expression of NSUN5 mRNA (PMID 34911549)
- [Air Pollutants results in increased abundance of Ozone] which results in decreased expression of NSUN7 mRNA (PMID 34911549)
- [Air Pollutants results in increased abundance of Ozone] which results in increased expression of NT5C2 mRNA (PMID 34911549)
- [Air Pollutants results in increased abundance of [Ozone co-treated with Soot]] which results in increased expression of NT5E mRNA (PMID 34911549)
- [Air Pollutants results in increased abundance of Ozone] which results in increased expression of NT5E mRNA (PMID 34911549)
- [Air Pollutants results in increased abundance of [Ozone co-treated with Soot]] which results in increased expression of NTM mRNA (PMID 34911549)
